LPP: innate immunity interactions
Curated in InnateDB. Organism: Homo sapiens.

- LPP interacts with ACTN1 (physical association). far western blotting, PMID 12615977; two hybrid, PMID 12615977
- RNF2 interacts with LPP (physical association). coimmunoprecipitation, epithelial cell, prostate gland, PMID 24457600; affinity chromatography technology, PMID 24457600
- SUZ12 interacts with LPP (physical association). anti bait coimmunoprecipitation, epithelial cell, prostate gland, PMID 24457600; affinity chromatography technology, PMID 24457600